microRNA: hsa-miR-574-5p
Species: Homo sapiens
Database: DIANA-TarBase

Experimentally supported targets (138):
SH3GL1, RNF220, TMEM102, UNC13B, EEIG2, MKLN1, BZW1, BOD1L1, NFE2L2, STARD4, FBXO48, TLCD3A, NAT16, REL, TBC1D13, LONRF1, KIAA0232, TNS1, DPP8, MGRN1, PSME1, CAMSAP2, POU2AF1, RSPRY1, DENND6B,
LCOR, RC3H1, PRXL2C, ESCO2, SZT2, ITPRIP, PRPF8, COX10, TGIF2, IL40, PTP4A1, TGS1, JMJD1C, ATXN2, RGL1, CRTC2, RBBP7, ZNF507, HIPK2, VMA21, SMG8, POLR3G, IGFBP4, IGFBP3, ADO,
DAG1, PCNX1, ARID3A, PTP4A2, NARS2, DHX15, NSD2, NT5C3A, TUBB2A, EP300, EFTUD2, CLP1, VEZF1, MAST2, TAPBP, APC, PPP2R5D, SKP2, RBM28, DIS3, SSR3, TRAFD1, EGR3, BTBD7, RPS6KC1,
DGKG, HUWE1, TNFSF9, CD83, MTCL2, CNOT1, ADIPOR2, ZC3H12C, TFPI2, PLEC, RAB18, RSBN1, LCP1, SAP30BP, ASF1B, TRIB1, APOOL, TRPS1, IFI44L, COG3, POLR3K, APOL6, ACKR3, PIP4K2A, MED14,
AKAP10, DNAJA1, BTLA, ZBTB34, OSMR, PCNA, GTPBP2, PTX3, MALT1, RERE, SERTAD2, CSE1L, ZNF551, AHR, PARP11, FKBP10, ICAM1, ANLN, SLFN11, PPP1R15B, NUFIP2, MAP7D1, ELOVL6, BIRC3, MTAP,
NEURL4, KIF23, CTSL, ZNF678, H4C8, DSTN, STYX, PDS5A, CDCP1, TBC1D20, UTY, GPNMB, PTGR1
